# arecaidine propargyl ester
Type: synthetic organic

Targets:
- M1 receptor [CHRM1] (agonist, full agonist; pKi 6.4; human; PMID 9224827)
- M2 receptor [CHRM2] (agonist, full agonist; pKi 5.7; human; PMID 9224827)
- M3 receptor [CHRM3] (agonist, full agonist; pKi 5.7; human; PMID 9224827)
- M4 receptor [CHRM4] (agonist, full agonist; pKi 5.9; human; PMID 9224827)